MNXR197012: reaction in the MetaNetX namespace

Reaction: 6-sulfo-D-quinovose + glycerol = 3-(6-sulfo-alpha-D-quinovosyl)glycerol + H2O
Mass and charge balanced.
Compounds:
- 6-sulfo-D-quinovose (MNXM1372426; chebi:77132), C6H11O8S, charge -1, SMILES O=S(=O)([O-])C[C@H]1OC(O)[C@H](O)[C@@H](O)[C@@H]1O
- glycerol (MNXM89612; chebi:17754), C3H8O3, charge 0, SMILES OCC(O)CO
- 3-(6-sulfo-alpha-D-quinovosyl)glycerol (MNXM165453; chebi:190012), C9H17O10S, charge -1, SMILES O=S(=O)([O-])C[C@H]1O[C@H](OC[C@H](O)CO)[C@H](O)[C@@H](O)[C@@H]1O
- H2O (WATER; mnx:WATER), H2O, charge 0, SMILES [H]O[H]

The same reaction in each source database:
- ModelSEED rxn47991: H2O + 1-(6-sulfo-alpha-D-quinovosyl)glycerol = Glycerol + sulfoquinovose
